hsa-miR-199a-5p
Homo sapiens, miRTarBase

Content: experimentally tested microRNA to target interactions; genes are those of the organism named

Repressed targets with strong evidence (70):
- ABCB11 (ATP binding cassette subfamily B member 11): Luciferase reporter assay, Western blotting, qRT-PCR (site ACACUGG//CACUGG); PMID 34774795
- ACVR1B (activin A receptor type 1B): Immunoprecipitaion, qRT-PCR, Western blot, Luciferase reporter assay (site GCACAUAGCUCAAUCACACUGGA); PMID 25258381
- APOE (apolipoprotein E): ELISA, Luciferase reporter assay, Microarray; PMID 23142051
- ARHGAP12 (Rho GTPase activating protein 12): Luciferase reporter assay (site TTCTAACCAGTCATATACACTGGA, TTCTAACCAGTCATATCATTGACA); PMID 23201090
- ATF6 (activating transcription factor 6): Luciferase reporter assay, qRT-PCR, Western blot (site CAUCUAUUUGGAAAGCACUGGAA); Luciferase reporter assay, qRT-PCR, Western blot (site acccatctatttggaaagcactgga, acccatctatttggaaagcaaggga); PMID 23598416, 24299514
- BECN1 (beclin 1): Luciferase reporter assay, Western blot; Luciferase reporter assay, Western blot (site UUUUCACUGGA, UUUUCACACCA); PMID 23337876, 27895792
- CAV1 (caveolin 1): Luciferase reporter assay (site CCAGUGU); ChIP-seq, FACS, Immunofluorescence, Immunohistochemistry, Luciferase reporter assay, Microarray, qRT-PCR, Western blot (site UUGCAUUUAAAACAGACACUGGC); Immunofluorescence, Luciferase reporter assay, qRT-PCR, Western blot (site CAGACACTGGC, CAGACTGTGGC); PMID 23459460, 23764775, 26163491
- CCR7 (C-C motif chemokine receptor 7): Luciferase reporter assay, qRT-PCR (site AACACUGG); PMID 27814720
- CD44 (CD44 molecule (IN blood group)): Luciferase reporter assay; PMID 22498306
- CDH1 (cadherin 1): Immunofluorescence, Immunohistochemistry, Immunoprecipitaion, Luciferase reporter assay, Microarray, qRT-PCR, Western blot (site CUUCUGCUCAUUACUACACUGGU, CUUCUGCUCAUUACUUGUGACCU); qRT-PCR, Western blot; PMID 25080937, 27347107
- CDH2 (cadherin 2): Luciferase reporter assay, Western blot (site GAAAGGGGUGGCCUGACACUGGU); PMID 25041364
- CDKN1C (cyclin dependent kinase inhibitor 1C): Luciferase reporter assay; PMID 25588980
- CLTC (clathrin heavy chain): Luciferase reporter assay, qRT-PCR, Western blot; PMID 26163491, 28261837
- CTSC (cathepsin C): Luciferase reporter assay (site ACCCAGAGCTAAACACTGGA); PMID 23201090
- DDR1 (discoidin domain receptor tyrosine kinase 1): Luciferase reporter assay, qRT-PCR, Western blot (site CUCUCUCCCUGUCACACACUGGA, CCUCCAUCACCUGAAACACUGGA); Luciferase reporter assay, qRT-PCR, Western blot; PMID 20799954, 26655502
- DNAJA4 (DnaJ heat shock protein family (Hsp40) member A4): ELISA, Luciferase reporter assay, Microarray; PMID 23142051
- DRAM1 (DNA damage regulated autophagy modulator 1): Luciferase reporter assay, Western blot; PMID 23337876
- DUSP5 (dual specificity phosphatase 5): Flow cytometry, Immunofluorescence, Microarray, Western blotting (site GCACAGCAUGUGCUGACUACUGU, GAGGAGUCACAGCAUACACUGGA); PMID 32867783
- EDN1 (endothelin 1): Luciferase reporter assay; PMID 19783678
- ERBB2 (erb-b2 receptor tyrosine kinase 2): Western blot; Immunoblot, Immunohistochemistry, Luciferase reporter assay, qRT-PCR (site uggaagaggaacagcacuggg); PMID 23437196, 23146892
- ERBB3 (erb-b2 receptor tyrosine kinase 3): Immunoblot, Immunohistochemistry, Luciferase reporter assay, qRT-PCR (site ggaaacauagcaagacacuguc); PMID 23146892
- ERN1 (endoplasmic reticulum to nucleus signaling 1): Luciferase reporter assay, qRT-PCR, Western blot (site ACCAAGUACAGCCUUCACUGGAG); PMID 23598416
- ETS1 (ETS proto-oncogene 1, transcription factor): Luciferase reporter assay (site UGGUGGGUGGUUUAUACACUGGA, UGGUGGGUGGUUUAUGTCACATA); PMID 27094578
- FZD4 (frizzled class receptor 4): ChIP-seq, FACS, Immunofluorescence, Immunohistochemistry, Luciferase reporter assay, Microarray, qRT-PCR, Western blot (site CAAAGCAAUCUAUAAACACUGGA); PMID 23764775
- FZD6 (frizzled class receptor 6): Immunohistochemistry, LacZ reporter assay, qRT-PCR, Western blot; PMID 25772759
- GPR78 (G protein-coupled receptor 78): Luciferase reporter assay; PMID 23085757
- GSK3B (glycogen synthase kinase 3 beta): ChIP-seq, FACS, Immunofluorescence, Immunohistochemistry, Luciferase reporter assay, Microarray, qRT-PCR, Western blot (site GAGUGUCACUCAGCAACACUGGU); Luciferase reporter assay, Western blotting, Immunocytochemistry (ICC) (site GAGUGCCACUCAGCAACACUGGU); PMID 23764775, 36788811
- HIF1A (hypoxia inducible factor 1 subunit alpha): Luciferase reporter assay, qRT-PCR, Western blot; Immunohistochemistry, qRT-PCR, Western blot; Luciferase reporter assay; Luciferase reporter assay, Microarray, qRT-PCR, Western blot (site ACACUGG); Luciferase reporter assay (site ACACUGG, TGTGTGG); PMID 21847633, 24839982, 24022342, 26344589, 26783726, 27122154
- HK2 (hexokinase 2): Luciferase reporter assay, qRT-PCR, Western blot (site GAACACUGGA, CACUGGA); PMID 26054020
- HSPA5 (heat shock protein family A (Hsp70) member 5): Luciferase reporter assay, qRT-PCR, Western blot (site AAAUGUUUGUUAUUUACACUGGU); Luciferase reporter assay, qRT-PCR; PMID 23598416, 28363780
- IKBKB (inhibitor of nuclear factor kappa B kinase subunit beta): Reporter assay, Western blot, GFP reporter assay, Luciferase reporter assay, qRT-PCR (site UAGCAGGCCUUGUGCAGUGGGG, UGGGCACUGCCGGCGCCUUGUCUGCACACUGGA); PMID 18408758
- ITGA3 (integrin subunit alpha 3): Luciferase reporter assay, qRT-PCR, Western blot; PMID 28324890
- JAG1 (jagged canonical Notch ligand 1): ChIP-seq, FACS, Immunofluorescence, Immunohistochemistry, Luciferase reporter assay, Microarray, qRT-PCR, Western blot (site UUGACAAGCUGGCUUACACUGGC); PMID 23764775
- JUNB (JunB proto-oncogene, AP-1 transcription factor subunit): Luciferase reporter assay, Microarray, qRT-PCR, Western blot; PMID 25938468
- KL (klotho): EMSA, FACS, Flow, GFP reporter assay, Gluc reporter assay, GUS reporter assay, HITS-CLIP, Immunoblot, Immunocytochemistry, Immunofluorescence, Immunohistochemistry, Luciferase reporter assay, qRT-PCR, Western blot, In situ hybridization (site CAGACUUGUGACC, GCAAUCUGGUCUGAAUAACACUGGA); PMID 24655788
- KRAS (KRas proto-oncogene, GTPase): qRT-PCR, Western blot; PMID 26027911
- LDLR (low density lipoprotein receptor): Luciferase reporter assay, qRT-PCR, Western blot; PMID 26163491
- LIF (LIF interleukin 6 family cytokine): ELISA, Luciferase reporter assay; PMID 19011087
- LIN7A (lin-7 cell polarity scaffold A): Luciferase reporter assay (site AATATTTCATTTGTCCACTGGAT, ATTAAGGTATTGAACACTGGA); PMID 23201090
- MAFB (MAF bZIP transcription factor B): Luciferase reporter assay, Western blot (site uguCAGAGUUCGGAGAACACUGGc); PMID 24391856
- MAP3K11 (mitogen-activated protein kinase kinase kinase 11): Luciferase reporter assay, qRT-PCR, Western blot (site GAGGAGUCACAGCAUACACUGGA, GAGGAGUCACAGCAUUCUCUCGA); Luciferase reporter assay (site gaggagucacagcauacacugga, gcacaggaagccuucacacugga); Luciferase reporter assay (site ACACUGG, ACACGUU); PMID 21048306, 26885275, 26717044
- MAP4K3 (mitogen-activated protein kinase kinase kinase kinase 3): Luciferase reporter assay, qRT-PCR, Western blot; PMID 28099144
- MGAT3 (beta-1,4-mannosyl-glycoprotein 4-beta-N-acetylglucosaminyltransferase): , Luciferase reporter assay, RNA pull down assay (site AGGAGGUGCCACUGGA); PMID 38521909
- NECTIN1 (nectin cell adhesion molecule 1): Luciferase reporter assay; PMID 23201090
- NFKB1 (nuclear factor kappa B subunit 1): Luciferase reporter assay, qRT-PCR, Western blot (site tatctagcaatcacaacactggc, tatctagcaatcacaactcgggc); PMID 24299514
- OSCP1 (organic solute carrier partner 1): Luciferase reporter assay, Microarray, qRT-PCR, Western blot; PMID 26781989
- PDE4D (phosphodiesterase 4D): Luciferase reporter assay; PMID 26344589
- PIAS3 (protein inhibitor of activated STAT 3): Luciferase reporter assay, qRT-PCR, Western blot; PMID 28120918
- PIK3CD (phosphatidylinositol-4,5-bisphosphate 3-kinase catalytic subunit delta): Luciferase reporter assay, qRT-PCR; PMID 27842518
- PSMD9 (proteasome 26S subunit, non-ATPase 9): Luciferase reporter assay, qRT-PCR, Western blot; PMID 28120918
- PTGS2 (prostaglandin-endoperoxide synthase 2): Luciferase reporter assay, Western blot (site GAUGUUUGAAUACUUAAACACUG); PMID 24413338
- RAB21 (RAB21, member RAS oncogene family): Luciferase reporter assay, qRT-PCR, Western blot; PMID 26163491
- RND1 (Rho family GTPase 1): Luciferase reporter assay (site GATGAGACAATTTAGGACACTGGA); PMID 23201090
- SETD2 (SET domain containing 2, histone lysine methyltransferase): Luciferase reporter assay; PMID 26191163
- SIRT1 (sirtuin 1): qRT-PCR, Western blot; Luciferase reporter assay, qRT-PCR, Western blot; Luciferase reporter assay; Immunoprecipitaion, qRT-PCR, Western blot; qRT-PCR, Western blot, Luciferase reporter assay, Immunoprecipitaion, rna-seq (site CACAAUUAUUUUUAAACACUGGC); PMID 23760629, 24839982, 26344589, 26945677, 34132029
- SLC27A1 (solute carrier family 27 member 1): Luciferase reporter assay, Microarray, qRT-PCR, Western blot; PMID 27562723
- SMAD3 (SMAD family member 3): Luciferase reporter assay (site GGUCACA, AGCCGAAG); PMID 27038547
- SMAD4 (SMAD family member 4): Luciferase reporter assay (site caguucauaauagguaguuuggauauuuuuguacuugauuuga); PMID 22821565, 22819820
- SMARCA2 (SWI/SNF related BAF chromatin remodeling complex subunit ATPase 2): Luciferase reporter assay, qRT-PCR, Western blot (site CAGUGAGUUCAUUUUGUCAUAUAGGCACUGGG, CAGUGAGUUCAUUUUGUCAUAUAUUGUGACCC); PMID 21189327
- SNAI1 (snail family transcriptional repressor 1): Luciferase reporter assay, Western blot (site UACAUUUUUAAAGGUACACUGGU, UACAUUUUUAAAGGUACAGUCGU); PMID 25041364
- SP1 (Sp1 transcription factor): Immunofluorescence, Luciferase reporter assay, qRT-PCR, Western blotting (site UCUCUCUUAACACUGGC); PMID 33276722
- SULT1E1 (sulfotransferase family 1E member 1): Luciferase reporter assay; PMID 23060436
- TAF9B (TATA-box binding protein associated factor 9b): Luciferase reporter assay, Western blotting, Flow cytometry, ELISA (site UUUUGAUAAGUAAUUACACUGGA); PMID 35873641
- TGFB2 (transforming growth factor beta 2): Luciferase reporter assay, qRT-PCR; PMID 27842518
- TGFBR1 (transforming growth factor beta receptor 1): Luciferase reporter assay, Microarray, qRT-PCR, Western blot; PMID 25938468
- TMEM54 (transmembrane protein 54): Immunoblot, In situ hybridization, Luciferase reporter assay, Northern blot, qRT-PCR; PMID 22903020
- UNG (uracil DNA glycosylase): Luciferase reporter assay; PMID 23228472
- VEGFA (vascular endothelial growth factor A): Luciferase reporter assay (site GUUAUUGGUGUCUUCACUGGA, GUUAUUGGUGUCUUGUGACCA); Luciferase reporter assay (site GUCUU--CACUGG); Luciferase reporter assay, Microarray, qRT-PCR, Western blot (site CACUGG); PMID 24155090, 26191163, 26783726
- WNK1 (WNK lysine deficient protein kinase 1): Luciferase reporter assay, qRT-PCR, Western blot (site ccagcccctgtatg-gcactggc, ccagcccctgtatggcttaggc); PMID 24299514
- WNT2 (Wnt family member 2): ChIP-seq, FACS, Immunofluorescence, Immunohistochemistry, Luciferase reporter assay, Microarray, qRT-PCR, Western blot (site AUUGGAUCUGCAAGAACACUGGA); Luciferase reporter assay, Next Generation Sequencing (NGS), qRT-PCR, Western blot; PMID 23764775, 25596533

Tested and not found to be a functional target (1):
- EZH2 (enhancer of zeste 2 polycomb repressive complex 2 subunit): Luciferase reporter assay, Northern blot; PMID 19818710

Weak evidence from HITS-CLIP, PMID 19536157 (6):
- TBC1D21 (TBC1 domain family member 21)
- SNAP25 (synaptosome associated protein 25)
- PANK3 (pantothenate kinase 3)
- LAX1 (lymphocyte transmembrane adaptor 1)
- CHCHD4 (coiled-coil-helix-coiled-coil-helix domain containing 4)
- CENPO (centromere protein O)

Weak evidence from HITS-CLIP, PMID 23313552 (7):
ABCC1 CDK9 PODXL PTCD2 SLC26A2 TFDP2 VPS53

Weak evidence from HITS-CLIP, PMID 23824327 (10):
- A2ML1 (alpha-2-macroglobulin like 1)
- AGTRAP (angiotensin II receptor associated protein)
- OXSR1 (oxidative stress responsive kinase 1)
- POLA2 (DNA polymerase alpha 2, accessory subunit)
- GATA6 (GATA binding protein 6)
- RNF115 (ring finger protein 115)
- CRIPT (CXXC repeat containing interactor of PDZ3 domain)
- PLPP4 (phospholipid phosphatase 4)
- CHRFAM7A (CHRNA7 (exons 5-10) and FAM7A (exons A-E) fusion)
- NDUFS2 (NADH:ubiquinone oxidoreductase core subunit S2)

Weak evidence from HITS-CLIP, PMID 27418678 (2):
DDHD1, XRRA1

Weak evidence from Microarray, Northern blot, PMID 16331254 (3):
- ETS2 (ETS proto-oncogene 2, transcription factor)
- MECP2 (methyl-CpG binding protein 2)
- MED6 (mediator complex subunit 6)

Weak evidence from Microarray, PMID 17875710 (1):
CCNL1

Weak evidence from PAR-CLIP, PMID 20371350 (15):
- TRIM10 (tripartite motif containing 10)
- VAV3 (vav guanine nucleotide exchange factor 3)
- ZFP1 (ZFP1 zinc finger protein)
- ZNF195 (zinc finger protein 195)
- ZNF215 (zinc finger protein 215)
- ZNF286B (zinc finger protein 286B (pseudogene))
- ZNF415 (zinc finger protein 415)
- ZNF468 (zinc finger protein 468)
- ZNF525 (zinc finger protein 525)
- ZNF544 (zinc finger protein 544)
- ZNF584 (zinc finger protein 584)
- ZNF611 (zinc finger protein 611)
- ZNF625 (zinc finger protein 625)
- ZNF844 (zinc finger protein 844)
- ZNF846 (zinc finger protein 846)

Weak evidence from PAR-CLIP, PMID 21572407 (3):
- DDX3X (DEAD-box helicase 3 X-linked)
- SERPINH1 (serpin family H member 1)
- TMOD2 (tropomodulin 2)

Weak evidence from PAR-CLIP, PMID 22012620 (10):
AKAP17A, C3orf36, COL19A1, CSGALNACT1, PLGRKT, PSAPL1, RIC8A, SLC8A1, SNRNP48, TNFRSF13C

Weak evidence from PAR-CLIP, PMID 22100165 (2):
- PSG11 (pregnancy specific beta-1-glycoprotein 11)
- PSG3 (pregnancy specific beta-1-glycoprotein 3)

Weak evidence from PAR-CLIP, PMID 22291592 (1):
- SLC16A10 (solute carrier family 16 member 10)

Weak evidence from PAR-CLIP, PMID 23446348 (15):
- NAA15 (N-alpha-acetyltransferase 15, NatA auxiliary subunit)
- DYNAP (dynactin associated protein)
- ZNF117 (zinc finger protein 117)
- TUBG1 (tubulin gamma 1)
- RCC1 (regulator of chromosome condensation 1)
- POLR2F (RNA polymerase II, I and III subunit F)
- ZNF772 (zinc finger protein 772)
- EXTL3 (exostosin like glycosyltransferase 3)
- ZNF669 (zinc finger protein 669)
- RNF11 (ring finger protein 11)
- ZNF440 (zinc finger protein 440)
- PAX8 (paired box 8)
- ZNF791 (zinc finger protein 791)
- ZNF394 (zinc finger protein 394)
- DDX19B (DEAD-box helicase 19B)

Weak evidence from PAR-CLIP, PMID 23592263 (14):
C1orf226, CEP120, COX15, E2F3, MAP3K9, PDE11A, PIN1, PLEKHG2, PLXND1, RER1, SESN2, SLC38A2, SNTB1, TSC22D1

Weak evidence from PAR-CLIP, PMID 26701625 (7):
CSNK2A1 DDI2 GM2A NAB2 RUSF1 VASP ZBTB37

Weak evidence from PAR-CLIP, PMID 27292025 (2):
QSOX1 ZDHHC9

Weak evidence from qRT-PCR, PMID 22441842 (1):
- SOX9 (SRY-box transcription factor 9)

Weak evidence from qRT-PCR, PMID 27062921 (1):
CCN2
